Category: Retinal progenitor cells
Organism: Homo sapiens
Source: PanglaoDB, cell type

Members (13):
1. CALB2, HES1, LGR5, MSI1, NEFH, NOTCH1, PAX6, RAX, RHO, SAG, SIX3, SIX6, SOX9